Ortholog: serine/threonine protein phosphatase Stp1
KEGG ortholog K11915
Symbol: stp1, pppA
EC: 3.1.3.16

Pathways
  Biofilm formation - Pseudomonas aeruginosa (map02025)
  Bacterial secretion system (map03070)

Functional classification
  KEGG Orthology (KO) > Brite Hierarchies > Protein families: signaling and cellular processes > Secretion system
  Enzymes > 3. Hydrolases > 3.1  Acting on ester bonds > 3.1.3  Phosphoric-monoester hydrolases > 3.1.3.16  protein-serine/threonine phosphatase
  Secretion system > Type VI secretion system > Imp/Vas secretion system related proteins

Genes in model organisms
  Pseudomonas aeruginosa PAO1: pppA, stp1

Cross-references
  COG: COG0631

References
  Filloux A et al. The bacterial type VI secretion machine: yet another player for protein transport across membranes. Microbiology 154:1570-83 (2008) doi:10.1099/mic.0.2008/016840-0
  Coulthurst SJ. The Type VI secretion system - a widespread and versatile cell targeting system. Res Microbiol 164:640-54 (2013) doi:10.1016/j.resmic.2013.03.017
